MNXR150869: N-acetyl-L-cysteine-S-conjugate amidohydrolase (carboxylate-forming)

Reaction: acetate + S-Substituted L-cysteine = an N-acetyl-L-cysteine-S-conjugate + H2O
Not balanced or not checked.
Compounds:
- acetate (MNXM26; chebi:30089), C2H3O2, charge -1, SMILES CC(=O)[O-]
- S-Substituted L-cysteine (MNXM726963; keggC:C05726), C3H6NO2S*, charge 0, SMILES [*]SC[C@H](N)C(=O)O
- an N-acetyl-L-cysteine-S-conjugate (MNXM737352; chebi:58718), C5H7NO3S*, charge -1, SMILES [*]SC[C@H](NC(C)=O)C(=O)[O-]
- H2O (WATER; mnx:WATER), H2O, charge 0, SMILES [H]O[H]
EC numbers: 3.5.1.114 (N-acyl-aromatic-L-amino acid amidohydrolase); 3.5.1.14 (N-acyl-aliphatic-L-amino acid amidohydrolase)

The same reaction in each source database:
- KEGG R10553 (N-acetyl-L-cysteine-S-conjugate amidohydrolase (carboxylate-forming)): S-Substituted N-acetyl-L-cysteine + H2O <=> S-Substituted L-cysteine + Acetate
